Reaction: 3 3'-(Hydroxy)phthioceranyl-2'-palmitoyl(stearoyl)-2-O-sulfo-alpha,alpha-trehalose = 3,6,6'-Tris-(hydroxy)phthioceranyl-2-palmitoyl(stearoyl)-2'-sulfo-alpha,alpha-trehalose + 2 2'-Palmitoyl/stearoyl-2-O-sulfo-alpha,alpha-trehalose
Mass and charge balanced.
Compounds:
- 3'-(Hydroxy)phthioceranyl-2'-palmitoyl(stearoyl)-2-O-sulfo-alpha,alpha-trehalose (MNXM741882; keggC:C22094), C25H44O17S, charge 0, SMILES CCC[C@@H](O)[C@H](C)C[C@H](C)C(=O)O[C@H]1[C@H](O)[C@@H](CO)O[C@H](O[C@H]2O[C@H](CO)[C@@H](O)[C@H](O)[C@H]2OS(=O)(=O)O)[C@@H]1OC(=O)CC
- 3,6,6'-Tris-(hydroxy)phthioceranyl-2-palmitoyl(stearoyl)-2'-sulfo-alpha,alpha-trehalose (MNXM741883; keggC:C22095), C45H80O21S, charge 0, SMILES CCC[C@@H](O)[C@H](C)C[C@H](C)C(=O)OC[C@H]1O[C@H](O[C@H]2O[C@H](COC(=O)[C@@H](C)C[C@@H](C)[C@H](O)CCC)[C@@H](O)[C@H](OC(=O)[C@@H](C)C[C@@H](C)[C@H](O)CCC)[C@H]2OC(=O)CC)[C@H](OS(=O)(=O)O)[C@@H](O)[C@@H]1O
- 2'-Palmitoyl/stearoyl-2-O-sulfo-alpha,alpha-trehalose (MNXM741884; keggC:C22096), C15H26O15S, charge 0, SMILES CCC(=O)O[C@H]1[C@@H](O[C@H]2O[C@H](CO)[C@@H](O)[C@H](O)[C@H]2OS(=O)(=O)O)O[C@H](CO)[C@@H](O)[C@@H]1O

The same reaction in each source database:
- KEGG: 3 3'-(Hydroxy)phthioceranyl-2'-palmitoyl(stearoyl)-2-O-sulfo-alpha,alpha-trehalose <=> 3,6,6'-Tris-(hydroxy)phthioceranyl-2-palmitoyl(stearoyl)-2'-sulfo-alpha,alpha-trehalose + 2 2'-Palmitoyl/stearoyl-2-O-sulfo-alpha,alpha-trehalose

Names: 3'-(hydroxy)phthioceranyl-2'-palmitoyl(stearoyl)-2-O-sulfo-alpha,alpha-trehalose:3'-(hydroxy)phthioceranyl-2'-palmitoyl(stearoyl)-2-O-sulfo-alpha,alpha-trehalose 6,6'-di(hydroxy)phthioceranyltransferase; 3'-(hydroxy)phthioceranyl-2'-palmitoyl(stearoyl)-2-O-sulfo-trehalose (hydroxy)phthioceranyltransferase
EC numbers: 2.3.1.284 (3'-(hydroxy)phthioceranyl-2'-palmitoyl(stearoyl)-2-O-sulfo-trehalose (hydroxy)phthioceranyltransferase)
Source identifiers: KEGG R12348
MetaNetX MNXR163788
